Operon: frr
Organism: Escherichia coli K-12 MG1655
Source: RegulonDB 14.5
Location: 192872-193429, forward strand
Promoter sequences: the transcription start is the capital letter

Genes in order:
1. frr (b0172): ribosome-recycling factor

Transcription units:
- frr, from promoter frrp (sigma70), start -58 from frr, sequence aatagcctaataatccagacgattacccgtaatatgtttaatcagggctatacttagcacActtccactgtgtgtgactgt; repressed by ppGpp; ends at a mapped terminator. Weak evidence, PMID 1860827.
